Possible Homo sapiens genes, matched automatically to the figure's text: PAM, LRIT1, SHCBP1, CTH, SLC2A1, COMT, BRD2, CGA, FSHB, LYST, CAD, DFFB, ACOD1, LCT, PER1

Caption: Expression of genes involved in the phenylpropanoid metabolic pathway. PAL, Phenylalanine ammonia-lyase; C4H, Cinnamic acid 4-hydroxylase; 4CL, 4-Coumarinyl-CoA ligase; CHS, Chalcone synthase; CHI, Chalcone isomerase; F3H, Flavanone 3-hydroxylase; F3′H, Flavonoid 3′-hydroxylase; F3′5′H, Flavonoid 3′5′-hydroxylase; FNS, Flavonoid synthase; FLS, Flavonol synthetase; UFGT, UDP-glycose flavonoid glycosyltransferase; DFR, Dihydroflavonol reductase; ANS, Anthocyanin synthase; ANR, Afsnthocyanidin reductase; LAR, Leucoanthocyanidin reductase; HCT, Hydroxycinnamoyl acyltransferase; C3H, p-Coumaric acid 3 hydroxylase; CSE, Caffeoyl shikimate esterase; COMT, Caffeic acid O-methyltransferase; F5H, Ferulic acid 5-hydroxylase; CcoAOMT, Caffeoyl-CoA-O-methyltransferase; CCR, Coumarin-CoA reductase; CAD, Cinnamyl alcohol dehydrogenase; PER, Peroxidase; LAC, Laccase. CK: control, no larval infestation; MD: moderate infestation level, 5 larvae per bud; SD: severe infestation level, 10 larvae per bud. The color gradient from red to blue indicates the relative transcript expression levels from high to low
Paper: Lignin Metabolism Is Crucial in the Plant Responses to Tambocerus elongatus (Shen) in Camellia sinensis L. Wenli Wang, et al. Plants (Basel). 2025 Jan;14(2). PMC11768230, F3
Pathway figure: Expression of genes involved in the phenylpropanoid metabolic pathway
